tRNA modification GTPase MnmE (gene MNME, UniProt A0Q7G4, HMDBP13551)

Organism: Francisella tularensis subsp. novicida U112
EC: 3.6.-.-
Specific function: Exhibits a very high intrinsic GTPase hydrolysis rate. Involved in the addition of a carboxymethylaminomethyl (cmnm) group at the wobble position (U34) of certain tRNAs, forming tRNA-cmnm(5)s(2)U34.
Domains: MMR_HSR1 (PF01926), TrmE_N (PF10396), MnmE_helical (PF12631)

Associated metabolites
Formyltetrahydrofolate

Gene Ontology
Biological process: tRNA modification
Cellular component: cytoplasm
Molecular function: metal ion binding; GTPase activity; GTP binding

References
PMID 17550600